MNXR163279: Transport of 5Beta-Cholestane-3Alpha, 7Alpha, 26-Triol, Active Transport

Reaction: (25R)-5beta-cholestane-3alpha,7alpha,26-triol (MNXM1103845) [side 1] + H(+) (MNXM1) [side 2] + ADP (MNXM40333) [side 2] + phosphate (MNXM9) [side 2] = (25R)-5beta-cholestane-3alpha,7alpha,26-triol (MNXM1103845) [side 2] + ATP (MNXM3) [side 2] + H2O (WATER) [side 2]
Mass and charge balanced. Transport between compartments.
Compounds:
- (25R)-5beta-cholestane-3alpha,7alpha,26-triol (MNXM1103845; metacycM:CPD-10586), C27H48O3, charge 0, SMILES C[C@@H](CO)CCC[C@@H](C)[C@H]1CC[C@H]2[C@@H]3[C@H](O)C[C@@H]4C[C@H](O)CC[C@]4(C)[C@H]3CC[C@]12C
- H(+) (MNXM1; mnx:PROTON), H, charge 1, SMILES [H+]
- ADP (MNXM40333; chebi:456216), C10H12N5O10P2, charge -3, SMILES NC1=NC=NC2=C1N=CN2[C@@H]1O[C@H](COP(=O)([O-])OP(=O)([O-])[O-])[C@@H](O)[C@H]1O
- phosphate (MNXM9; chebi:43474), HO4P, charge -2, SMILES [H]OP(=O)([O-])[O-]
- ATP (MNXM3; chebi:30616), C10H12N5O13P3, charge -4, SMILES NC1=NC=NC2=C1N=CN2[C@@H]1O[C@H](COP(=O)([O-])OP(=O)([O-])OP(=O)([O-])[O-])[C@@H](O)[C@H]1O
- H2O (WATER; mnx:WATER), H2O, charge 0, SMILES [H]O[H]

The same reaction in each source database:
- BiGG XOL7AH3ATP (Transport of 5Beta-Cholestane-3Alpha, 7Alpha, 26-Triol, Active Transport): ADP C10H12N5O10P2 [cytosol] + H+ [cytosol] + Phosphate [cytosol] + 3alpha,7alpha,26-Trihydroxy-5beta-cholestane [extracellular] = ATP C10H12N5O13P3 [cytosol] + H2O H2O [cytosol] + 3alpha,7alpha,26-Trihydroxy-5beta-cholestane [cytosol]
- VMH XOL7AH3ATP: Water [cytosol] + ATP [cytosol] + 5beta-cholestane-3alpha,7alpha,26-triol [cytosol] => h [cytosol] + ADP [cytosol] + hydrogenphosphate [cytosol] + 5beta-cholestane-3alpha,7alpha,26-triol [extracellular]
